Organism: Homo sapiens
Source: CORUM
Cell line: CSF
Purification: coimmunoprecipitation; enzyme linked immunosorbent assay
Reference: PMID 18448869

Subunits (2):
- PTGDS (prostaglandin D2 synthase): Prostaglandin-H2 D-isomerase
- TTR (transthyretin): Transthyretin

Complex: PTGDS-TTR complex
Synonyms: PDS-TTR complex
Disease: Double-blind analysis of complexed PDS/TTR in lumbar CSF showed a significant sixfold increase in levels of the PDS/TTR complex in living probable AD (Alzheimer disease) subjects compared with age-matched NC (normal control) subjects and a 100% sensitivity and 93% specificity in the identification of subjects with AD (PMID:18448869).
